GALR1: pathway-derived functional interactions
Reactome functional interaction network. Organism: Homo sapiens.

- GALR1 is acted on by [expression control] MYC.
- GALR1 is functionally linked, without direction, to [same complex, shared input] GAL, GNAI1, GNAI2, GNAI3, GNAT3, GNB1, GNG2.
- GALR1 is inhibited by (-) [inhibition] GPSM1, GPSM3.